Reaction: O2 + Hydroquinone <-> 2 H2O + Oxidized donor (SABIO-RK)

Carica papaya: laccase (EC 1.10.3.2). Source: Purification of a thermostable alkaline laccase from papaya (Carica papaya) using affinity chromatography (PMID 25192855).
  O2 + Hydroquinone => H2O + Oxidized donor; tissue leaf; cofactor Cu2+; rate law Michaelis-Menten; pH 7.5, 37 °C; Km(Hydroquinone) 0.01133 M, kcat/Km(Hydroquinone) 4.5 M^-1 s^-1, Vmax 7.667e-06 , kcat 0.05117 s^-1, concentration(Hydroquinone) 0 to 0.05 M
Streptomyces lavendulae: catechol oxidase (EC 1.10.3.1), Q8GB87. Source: A thermostable laccase from Streptomyces lavendulae REN-7: purification, characterization, nucleotide sequence, and expression (PMID 14586105).
  O2 + Hydroquinone => H2O + Oxidized donor; tissue mycelium; rate law Michaelis-Menten; pH 4.5, 30 °C; Km(Hydroquinone) 3.9e-05 M, kcat/Km(Hydroquinone) 1.36e+05 M^-1 s^-1, kcat 5.3 s^-1
Trametes hirsuta: laccase (EC 1.10.3.2), Lac (B2L9C1). Source: Purification and characterization of the constitutive form of laccase from the basidiomycete Coriolus hirsutus and effect of inducers on laccase synthesis (PMID 9693088).
  Hydroquinone + O2 => Oxidized donor + H2O; cofactor Cu2+; rate law Michaelis-Menten; pH 4.9, 25 °C; concentration(unknown compound) 2.5e-07 M, kcat 455.4 s^-1, kcat/Km(Hydroquinone) 7.45e+06 M^-1 s^-1, concentration(O2) 0.00026 M, Km(Hydroquinone) 6.11e-05 M